Organism: Desulfovibrio magneticus RS-1
Source: RegPrecise 3
Regulator type: Transcription factor
Regulation mode: activator
Size: 5 genes in 5 operons
Method: comparative genomics reconstruction; positions are relative to the first gene's start codon

Regulated operons:
- DMR_43930. Site: CTGACACGTATATTATAAAACCGGTGTGAG at -49 (score 5.9). Genes: DMR_43930: TSUP family transporter.
- mop. Site: CTAACACGAAAAAATTAATTTGCGTGTGAG at -121 (score 5.7). Genes: mop (DMR_17150): molybdenum-pterin binding protein.
- DMR_20140. Site: GTAACACGTATTTTCTAAAATCCGTGTCAT at -85 (score 5.8). Genes: DMR_20140: SulP family transporter.
- DMR_43920. Site: CTCACACCGGTTTTATAATATACGTGTCAG at -23 (score 5.2). Genes: DMR_43920: putative molybdenum storage protein.
- DMR_43460. Site: CTGGCACGGCAATCCTAAAAGCCGTGTCTT at -159 (score 5.2). Genes: DMR_43460: COG1720: Uncharacterized conserved protein.

Regulon: TunR2 regulon
Biological process: Molybdenum homeostasis; Metabolite transport
Regulator family: TunR
Regulator locus tag: DMR_06550
Regulog: TunR2 - Desulfovibrionales
